Structure and function of a flavin-dependent S-monooxygenase from garlic (Allium sativum)
Structure and function of a flavin-dependent S-monooxygenase from garlic (Allium sativum). Hannah Valentino, et al. J Biol Chem. 2020 Aug 7;295(32):11042-11055. PMC7415970, SF1

Generally accepted allicin biosynthetic pathway (). Feeding studies performed by Granroth have shown serine and GSH to be key metabolites of this process, as they are integrated into SAC (). AsFMO has been proposed to oxidize SAC, producing alliin, which is subsequently hydrolyzed by alliinase into allyl sulfenic acid and pyruvate. Allyl sulfenic acid then reacts with another allyl sulfenic acid, producing allicin.
